MNXR113213: alpha-linolenate:oxygen (9R)-oxidoreductase

Reaction: (9Z,12Z,15Z)-octadecatrienoate (MNXM1108303) + O2 (MNXM735438) = (9R,10E,12Z,15Z)-9-hydroperoxyoctadeca-10,12,15-trienoate (MNXM4187)
Mass and charge balanced.
Compounds:
- (9Z,12Z,15Z)-octadecatrienoate (MNXM1108303; chebi:32387), C18H29O2, charge -1, SMILES CC/C=C\C/C=C\C/C=C\CCCCCCCC(=O)[O-]
- O2 (MNXM735438; chebi:15379), O2, charge 0, SMILES O=O
- (9R,10E,12Z,15Z)-9-hydroperoxyoctadeca-10,12,15-trienoate (MNXM4187; chebi:63241), C18H29O4, charge -1, SMILES CC/C=C\C/C=C\C=C\[C@@H](CCCCCCCC(=O)[O-])OO
EC numbers: 1.13.11.61 (linolenate 9R-lipoxygenase)

The same reaction in each source database:
- KEGG R09810 (alpha-linolenate:oxygen (9R)-oxidoreductase): (9Z,12Z,15Z)-Octadecatrienoic acid + Oxygen <=> (9R,10E,12Z,15Z)-9-Hydroperoxyoctadeca-10,12,15-trienoate
- MetaCyc RXN-12759: alpha-linolenate + dioxygen => 9(R)-HpOTre
- Rhea 31687: (9Z,12Z,15Z)-octadecatrienoate + O2 = (9R,10E,12Z,15Z)-9-hydroperoxyoctadeca-10,12,15-trienoate
- ModelSEED rxn16651 (alpha-linolenate:oxygen (9R)-oxidoreductase; (9R)-LOX; NspLOX; R09810; linoleate 9R-dioxygenase; linolenate 9R-lipoxygenase): O2 + Linolenate = (9R,10E,12Z,15Z)-9-Hydroperoxyoctadeca-10,12,15-trienoate
